# Acetyl-coenzyme A carboxylase carboxyl transferase subunit beta (accD, b2316, UniProt P0A9Q5); also called ACCase subunit beta, Acetyl-CoA carboxylase carboxyltransferase subunit beta

Organism: Escherichia coli K-12 MG1655
EC: 2.1.3.15
Location: Cytoplasm
General function: Involved in acetyl-CoA carboxylase activity
Specific function: Controls translation of mRNA for both itself and the alpha-subunit (accA) by binding to a probable hairpin in the 5' of the mRNA. Binding to mRNA inhibits translation; this is partially relieved by acetyl-CoA. Increasing amounts of mRNA also inhibit enzyme activity

## Reactions
Acetyl-CoA + Carboxybiotin-carboxyl-carrier protein <=> Malonyl-CoA + Holo-[carboxylase]
Acetyl-CoA + Hydrogen carbonate + Adenosine triphosphate => Adenosine diphosphate + Phosphate + Hydrogen ion + Malonyl-CoA + ADP
a biotinylated [BCCP dimer] + Adenosine triphosphate + Hydrogen carbonate => carboxylated-biotinylated [BCCP dimer] + Hydrogen ion + ADP + Phosphate
a biotinylated [BCCP dimer] + Hydrogen ion + Phosphate + ADP + Malonyl-CoA <= Water + Acetyl-CoA + Adenosine triphosphate + carboxylated-biotinylated [BCCP dimer]

## Metabolites
Acetyl-CoA; Adenosine triphosphate; ADP; Carbonic acid; Hydrogen carbonate; Hydrogen ion; Inorganic phosphate; Malonyl-CoA; Phosphate; Water

## Gene Ontology
Component: acetyl-CoA carboxylase complex; macromolecular complex; protein complex
Function: acetyl-CoA carboxylase activity; catalytic activity; CoA carboxylase activity; ligase activity; ligase activity, forming carbon-carbon bonds
Process: carboxylic acid metabolic process; cellular metabolic process; fatty acid biosynthetic process; fatty acid metabolic process; metabolic process; monocarboxylic acid metabolic process; organic acid metabolic process; oxoacid metabolic process

## References
PMID 16460018, PMID 9278503, PMID 3040739, PMID 15066985, PMID 16738553, PMID 7678242, PMID 1355086, PMID 19965770, PMID 1886618, PMID 3040734, PMID 9205837